Candidate Homo sapiens genes, from OCR of the figure and alias matching: CD63, CD9, CD81, LAMP1, VTI1B, VTI1A
Candidate Mus musculus genes, from OCR of the figure and alias matching: Rab7, Cd63, Cd9, Cd81, Vti1b, Vti1a

Caption: The composition of microglial exosomes. Different from the microvesicles that bus outward from the plasma membrane, exosomes are generated from the endocytic pathway and secretory pathway, hence exosomes carry multiple proteins, DNA, RNA, and lipids from the original cells. Microglial exosomes express endosomal proteins, cytoskeletal proteins, enzymes, and specific MHC II and CD11b. Depending on the status of microglia, exosomes can also have cytokines, signaling proteins, and disease proteins like α-syn and Aβ.
Paper: Microglial Exosomes in Neurodegenerative Disease. Min Guo, et al. Front Mol Neurosci. 2021;14:630808. PMC8148341, F1
Pathway figure: Microglial Exosomes in Neurodegenerative Disease
